Reaction: L-alanine + ATP + a tRNAAla = diphosphate + AMP + L-Alanyl-tRNA(Ala)
Not balanced or not checked.
Compounds:
- L-alanine (MNXM1105732; chebi:57972), C3H7NO2, charge 0, SMILES C[C@H]([NH3+])C(=O)[O-]
- ATP (MNXM3; chebi:30616), C10H12N5O13P3, charge -4, SMILES NC1=NC=NC2=C1N=CN2[C@@H]1O[C@H](COP(=O)([O-])OP(=O)([O-])OP(=O)([O-])[O-])[C@@H](O)[C@H]1O
- a tRNAAla (MNXM89576; metacycM:ALA-tRNAs), C28H34N11O21P3*, charge -3, SMILES [*]OP(=O)([O-])OC[C@H]1O[C@@H](N2C=CC(N)=NC2=O)[C@H](O)[C@@H]1OP(=O)([O-])OC[C@H]1O[C@@H](N2C=CC(N)=NC2=O)[C@H](O)[C@@H]1OP(=O)([O-])OC[C@H]1O[C@@H](N2C=NC3=C(N)N=CN=C32)[C@H](O)[C@@H]1O
- diphosphate (MNXM11; chebi:33019), HO7P2, charge -3, SMILES [H]OP(=O)([O-])OP(=O)([O-])[O-]
- AMP (MNXM728294; chebi:456215), C10H12N5O7P, charge -2, SMILES NC1=NC=NC2=C1N=CN2[C@@H]1O[C@H](COP(=O)([O-])[O-])[C@@H](O)[C@H]1O
- L-Alanyl-tRNA(Ala) (MNXM741209; biggM:alatrna), C13H18N6O4*, charge 1, SMILES [*]CC1OC(N2C=NC3=C2N=CN=C3N)C(OC(=O)C(C)[NH3+])C1O

The same reaction in each source database:
- BiGG: AMP C10H12N5O7P + Diphosphate + L-Alanyl-tRNA(Ala) = L-Alanine + ATP C10H12N5O13P3 + TRNA(Ala)
- BiGG: AMP C10H12N5O7P + Diphosphate + L-Alanyl-tRNA(Ala) = ATP C10H12N5O13P3 + L-Alanine + TRNA(Ala)
- BiGG: L-Alanyl-tRNA(Ala) + AMP C10H12N5O7P + Diphosphate = L-Alanine + ATP C10H12N5O13P3 + TRNA(Ala)
- BiGG: L-Alanyl-tRNA(Ala) + AMP C10H12N5O7P + H+ + Diphosphate = L-Alanine + ATP C10H12N5O13P3 + TRNA(Ala)

Names: Alanine---tRNA ligase; Alanine-tRNA ligase, chloroplast; Alanyl-tRNA synthetase; Alanyl tRNA synthetase; alanine--tRNA ligase
EC numbers: 6.1.1.7 (alanine--tRNA ligase)
Source identifiers: BiGG ALATL, BiGG ALATL_h, BiGG ALATRS, BiGG ALATRS_1
MetaNetX MNXR152940
